Salidroside: An Overview of Its Promising Potential and Diverse Applications
Salidroside: An Overview of Its Promising Potential and Diverse Applications. Keke Liang, et al. Pharmaceuticals (Basel). 2024 Dec;17(12). PMC11678419, F12

Proposed biosynthetic pathways of salidroside [56]
